Pathway figure: The Brassinosteroid Signaling Pathway—New Key Players and Interconnections with Other Signaling Networks Crucial for Plant Development and Stress Tolerance
Paper: PMC3676754
Text mining of the figure suggests these Homo sapiens genes: CTD, BIN2, MSBP1, BAK1
